Reaction catalysed:
- [L-4-(L-arginin-2-N-yl)aspartate](n) + H2O = [L-4-(L-arginin-2-N-yl)aspartate](n-1) + L-4-(L-arginin-2-N-yl)aspartate
Rhea reactions: [L-4-(L-arginin-2-N-yl)aspartate](n) + H2O = [L-4-(L-arginin-2-N-yl)aspartate](n-1) + L-4-(L-arginin-2-N-yl)aspartate (RHEA:12845)

Swiss-Prot proteins (7 in 7 organisms):
- Geminocystis herdmanii (strain PCC 6308) (Synechocystis sp. (strain PCC 6308)): cphB (P56946)
- Nostoc sp. (strain PCC 7120 / SAG 25.82 / UTEX 2576): cphB (P58562)
- Pseudomonas anguilliseptica: cphE (Q8KQN8)
- Synechococcus elongatus: cphB (P0C8P2)
- Synechocystis sp. (strain ATCC 27184 / PCC 6803 / Kazusa): cphB (P73832)
- Thermosynechococcus vestitus (strain NIES-2133 / IAM M-273 / BP-1): cphB (P0C8P3)
- Trichormus variabilis (strain ATCC 29413 / PCC 7937) (Anabaena variabilis): cphB (O86108)

This is EC 3.4.15.6, cyanophycinase.
Other names: beta-Asp-Arg hydrolyzing enzyme; CGPase; cyanophycin degrading enzyme; cyanophycin granule polypeptidase
Class: Hydrolases (EC 3.-.-.-) > Acting on peptide bonds (peptidases) (EC 3.4.-.-) > Peptidyl-dipeptidases (EC 3.4.15.-)
Comments:
- Highly specific for the branched polypeptide cyanophycin and does not hydrolyze poly-L-aspartate or poly-L-arginine.
- A serine-type exopeptidase.
- Belongs to peptidase family S51.
